Organism: Saccharomyces cerevisiae S288C

Components:
1. CDC48 (AAA family ATPase involved in ubiquitin-mediated protein degradation CDC48, UniProt P25694), 6 copies
2. NPL4 (Nuclear protein localization protein 4, UniProt P33755)
3. VMS1 (tRNA endonuclease VMS1, UniProt Q04311)

EC: 3.6.4.6
Rhea reactions: RHEA:13065
Evidence: biological system reconstruction evidence based on inference from background scientific knowledge used in manual assertion (ECO:0005547)
References: PMID 21070972

Complex: CDC48-NPL4-VMS1 AAA ATPase complex
Complex Portal accession: CPX-3069
Also called: Vms1–Npl4–Cdc48/p97; Cdc48p-Npl4p-Ufd1p AAA ATPase complex; CDC48(VMS1/NPL4) complex; Cdc48-Vms1-Npl4 complex

A type II AAA ATPase that is involved in the dislocation/extraction step of its substrate proteins from cellular structures or multiprotein complexes into the cytosol where they are largely degraded by the proteasome. Required for the destruction of damaged, misfolded and ubiquitinated proteins in the mitochondrion. Under conditions of mitochondrial stress, VMS1 (Q04311) recruits CDC48 and NPL4 and extracts ubiquitinated proteins for proteasomal degradation. May also play a role in endoplasmic reticulum-associated protein degradation (ERAD).

Properties: CDC48 has two AAA domains, D1 and D2 that form two stacked hexameric rings with a central channel. Substrate proteins are unfolded, or stripped from partners or membranes, by inserting them into the D1 pore and threading them through the central channel followed by ejection from the D2 pore. The active hexamer is in a stair-case configuration that enables threading to be driven by a hand-over-hand mechanism in which ATP hydrolysis in the subunit at the bottom of the CDC48 spiral triggers the detachment of this subunit from the spiral and induces its reattachment to the substrate peptide at the top.

Gene Ontology: Cdc48p-Npl4p-Vms1p AAA ATPase complex (GO:0036266); ubiquitin binding (GO:0043130); ATP binding (GO:0005524); protein quality control for misfolded or incompletely synthesized proteins (GO:0006515); ATPase activity (GO:0016887); mitochondria-associated ubiquitin-dependent protein catabolic process (GO:0072671)